Reaction: S-adenosyl-L-homocysteine + a 2'-O-methyluridine44  in tRNAser + H(+) = a uridine44 in tRNAser + S-adenosyl-L-methionine
Mass and charge balanced.
Compounds:
- S-adenosyl-L-homocysteine (MNXM1102167; chebi:57856), C14H20N6O5S, charge 0, SMILES NC1=NC=NC2=C1N=CN2[C@@H]1O[C@H](CSCC[C@H]([NH3+])C(=O)[O-])[C@@H](O)[C@H]1O
- a 2'-O-methyluridine44  in tRNAser (MNXM14318; metacycM:2-O-Methyluridine44-tRNASer), C10H12N2O12P2*2, charge -2, SMILES [*]OP(=O)([O-])OC[C@H]1O[C@@H](N2C=CC(=O)NC2=O)[C@H](OC)[C@@H]1OP(=O)([O-])O[*]
- H(+) (MNXM1; mnx:PROTON), H, charge 1, SMILES [H+]
- a uridine44 in tRNAser (MNXM13242; metacycM:Uridine44-in-tRNA-Ser), C9H10N2O12P2*2, charge -2, SMILES [*]OP(=O)([O-])OC[C@H]1O[C@@H](N2C=CC(=O)NC2=O)[C@H](O)[C@@H]1OP(=O)([O-])O[*]
- S-adenosyl-L-methionine (MNXM1363767; chebi:59789), C15H23N6O5S, charge 1, SMILES C[S+](CC[C@H]([NH3+])C(=O)[O-])C[C@H]1O[C@@H](N2C=NC3=C2N=CN=C3N)[C@H](O)[C@@H]1O

The same reaction in each source database:
- MetaCyc: S-adenosyl-L-methionine + a uridine44 in tRNAser => a 2'-O-methyluridine44  in tRNAser + S-adenosyl-L-homocysteine + H+
- ModelSEED: S-Adenosyl-L-methionine + Uridine44-in-tRNA-Ser = S-Adenosyl-homocysteine + H+ + 2-O-Methyluridine44-tRNASer

Names: tRNASer (uridine44-2'-O)-methyltransferase; RXN-12368.c; S-adenosyl-L-methionine:tRNASer (uridine44-2'-O)-methyltransferase; TRM44; tRNA(Ser) (uridine(44)-2'-O)-methyltransferase
EC numbers: 2.1.1.211 (tRNA(Ser) (uridine(44)-2'-O)-methyltransferase)
Source identifiers: MetaCyc RXN-12368, ModelSEED rxn22828
MetaNetX MNXR117505
